berzosertib
Type: synthetic organic

Targets:
1. ATM serine/threonine kinase [ATM] (inhibitor, inhibition; pKi 7.5; human; PMID 23222511)
2. ATR checkpoint kinase [ATR] (inhibitor, inhibition; pKi 9.7; human; PMID 23222511)
3. mechanistic target of rapamycin kinase [MTOR] (inhibitor, inhibition; pKi 6.0; human; PMID 23222511)
4. phosphatidylinositol-4,5-bisphosphate 3-kinase catalytic subunit gamma [PIK3CG] (inhibitor, inhibition; pKi 6.7; human; PMID 23222511)